Automatic matches of the figure's words to Homo sapiens gene names (unchecked): SFRP2, DKK2, RSPO2, RSPO3, CPZ, KREMEN2, CTNNB1, FGF4, CACNG1, PITX3, PITX2, PRG4, TNIK, CCNB3, RXRG, ISLR2, KCND1, CD44, SALL1, LRRN1, JAG2, SNAI3, TCF15, CLDN1, EPHA4, GREM2, ELAVL2

Caption: Visual representation of Wnt signalling pathway components, showing altered expression in developing muscle-less humeri. Blue circles indicate down-regulated genes red are up-regulated genes (Fold change ≥2, p ≤ 0.05, genes and details listed in Table ).
Paper: Identification of mechanosensitive genes during skeletal development: alteration of genes associated with cytoskeletal rearrangement and cell signalling pathways. Rebecca A Rolfe, et al. BMC Genomics. 2014;15:48-48. PMC3905281, Figure 5
Pathway figure: Wnt signalling pathway in developing muscle-less humeri
